Organism: Homo sapiens
Source: CORUM
Cell line: in vitro
Purification: enzyme linked immunosorbent assay
Reference: PMID 15161915

Subunits (2):
- HGF (hepatocyte growth factor): Hepatocyte growth factor
- MET (MET proto-oncogene, receptor tyrosine kinase): Hepatocyte growth factor receptor

Complex: HGF-Met complex
HGF interacts with the extracellular domain of Met, resulting in the activation of Met and subsequent downstream functions. The authors demonstrate that that copper(II) inhibits HGF/Met interaction.
Functions: cell surface receptor protein tyrosine kinase signaling pathway
